Pathway: peptidyl-diphthamide biosynthesis
Organism: Pyricularia oryzae (strain 70-15 / ATCC MYA-4617 / FGSC 8958) (Rice blast fungus) (Magnaporthe oryzae)

Class: Protein modification

Member: NADH-cytochrome b5 reductase 1, gene CBR1, UniProt A4R935, EC 1.6.2.2
  2 Fe(III)-[cytochrome b5] + NADH = 2 Fe(II)-[cytochrome b5] + NAD(+) + H(+) [RHEA:46680]
  2 Fe(3+)-[Dph3] + NADH => 2 Fe(2+)-[Dph3] + NAD(+) + H(+) [RHEA:71231]
  Cofactors: FAD
  Location: Mitochondrion outer membrane; Single-pass membrane protein
  Evidence for the pathway: by similarity
